Causal activity model. Organism: Mus musculus.

1. activity of Poc1b [mutant phenotype: PMID 30298696]
   occurs in: sperm [PMID 30298696]
   is causally upstream of or within homeostasis of number of cells [mutant phenotype: PMID 30298696]

2. activity of Poc1b [mutant phenotype: PMID 30298696]
   is causally upstream of or within sperm flagellum assembly [mutant phenotype: PMID 30298696]

3. activity of Poc1b [mutant phenotype: PMID 30298696]
   is causally upstream of or within spermatogenesis [mutant phenotype: PMID 30298696]

4. activity of Poc1b [mutant phenotype: PMID 30298696]
   is causally upstream of or within sperm motility [mutant phenotype: PMID 30298696]

5. activity of Poc1b [mutant phenotype: PMID 30298696]
   is causally upstream of or within acrosome assembly [mutant phenotype: PMID 30298696]

Gene products: Poc1b

Model: Poc1b mouse PMID:30298696